Relations of Homo sapiens PLEKHA6 in Comparative Toxicogenomics Database, through Pathway Commons
Gene-to-gene relations here were derived automatically, often by joining two papers through a shared chemical. They need not mean that one gene acts on the other.

PLEKHA6 has its expression controlled by TGFB1 [PMID 30165855].
PLEKHA6 has its state changed by AQP7 [PMID 11972053, 32406909]; AQP9 [PMID 11972053, 19341753, 32406909]; AS3MT [PMID 28537708, 32406909]; CTSL [PMID 23968587, 32406909]; GSTO1 [PMID 16930657, 32406909]; PNP [PMID 12928150, 19248796, 32406909]; SLCO1B1 [PMID 16479312, 32406909].
PLEKHA6 is affected by 17beta-estradiol [PMID 19484750, 30165855]; 2,2',5,5'-tetrachlorobiphenyl [PMID 36804509]; 3-methylcholanthrene [PMID 20348232]; Arsenic [PMID 25304211, 32525701]; CGP 52608 [PMID 28238834]; S-(1,2-dichlorovinyl)-L-cysteine [PMID 33725128]; all-trans-retinoic acid [PMID 16788091, 21934132, 23724009]; aristolochic acid A [PMID 33212167]; arsenite(3-) [PMID 32406909]; atrazine [PMID 22378314, 31315571]; benzo[a]pyrene [PMID 27901495]; bisphenol A [PMID 22576693, 25181051, 32145629]; butanal [PMID 26079696]; caffeine [PMID 35688186]; calcitriol [PMID 21592394, 26485663]; carbamazepine [PMID 25979313]; cisplatin [PMID 27392435]; copper(II) sulfate [PMID 19549813]; cyclosporin A [PMID 25562108]; dicrotophos [PMID 28302478]; hydrogen peroxide [PMID 20044591, 21179406]; lithium chloride [PMID 23527032]; menadione [PMID 20044591]; nickel atom [PMID 25583101]; paracetamol [PMID 22230336, 29067470].
PLEKHA6 is affected by propanal [PMID 26079696]; quercetin [PMID 21632981]; silicon dioxide [PMID 25895662]; sodium arsenite [PMID 34032870]; sunitinib [PMID 31533062]; testosterone [PMID 21592394]; triclosan [PMID 34523531]; valproic acid [PMID 28001369, 29154799]; vorinostat [PMID 27188386].
PLEKHA6 is in a complex with AHR; G3BP1; RORA.